NRSN2-AS1 (Homo sapiens): relations recorded in Comparative Toxicogenomics Database

NRSN2-AS1 is affected by all-trans-retinoic acid [PMID 33167477]; formaldehyde [PMID 27664576]; hydroquinone [PMID 31256213]; sodium arsenite [PMID 34032870].